# AdcR regulon

Organism: Streptococcus dysgalactiae subsp. equisimilis GGS_124
Source: RegPrecise 3
Regulator type: Transcription factor
Regulation mode: repressor
Size: 20 genes in 9 operons
Method: comparative genomics reconstruction; positions are relative to the first gene's start codon

Regulated operons:
Operon dppA-dppA-dppB-dppC-dppD-dppE
  Site: AATTAACCAGTTAAAT at -95 (score 5.4)
  dppA (SDEG_0944): Predicted dipeptide-binding ABC transporter, substrate-binding protein
  dppA (SDEG_0943): Predicted dipeptide-binding ABC transporter, substrate-binding protein
  dppB (SDEG_0942): Predicted dipeptide-binding ABC transporter, permease protein 1
  dppC (SDEG_0941): Predicted dipeptide-binding ABC transporter, permease protein 2
  dppD (SDEG_0940): Predicted dipeptide-binding ABC transporter, ATP-binding protein 1
  dppE (SDEG_0939): Predicted dipeptide-binding ABC transporter, ATP-binding protein 2
Operon adcR-adcC-adcB
  Site: AATTAACTGGTTAATG at -29 (score 5.7)
  adcR (SDEG_0126): Zinc homeostasis trancsriptional regulator AdcR, MarR family
  adcC (SDEG_0127): Zinc ABC transporter, ATP-binding protein
  adcB (SDEG_0128): Zinc ABC transporter, permease protein
Operon adcA
  Site: ACTTAACTGGTCAATT at -45 (score 5.2)
  adcA (SDEG_0674): Zinc ABC transporter, substrate-binding protein
Operon cspZ
  Site: ACTTGACTGGTTAAGT at -107 (score 5)
  cspZ (SDEG_0805): Emm-like cell surface protein
Operon adhB1
  Site: ACTTAACTAGTTAACT at -130 (score 5.6)
  adhB1 (SDEG_0062): Alcohol dehydrogenase, zinc dependent (EC 1.1.1.1)
Operon inlA
  Sites: AATTAACTAGTTAACC at -50 (score 5.6); GATTAACTGGTTAACT at -30 (score 5.3)
  inlA (SDEG_1372): Predicted internalin A precursor
Operon inlA2-inlA2
  Sites: ACTTAACTAGTAAAAA at -290 (score 5.2); AATTAACTAGTTAATA at -275 (score 5.9)
  inlA2 (SDEG_0377): Predicted internalin A precursor
  inlA2 (SDEG_0378): Predicted internalin A precursor
Operon lmb2-lmb2-phtD2
  Site: GATTAACTAGTTAAGA at -205 (score 5.2)
  lmb2 (SDEG_0916): Laminin-binding surface lipoprotein
  lmb2 (SDEG_0917): Laminin-binding surface lipoprotein
  phtD2 (SDEG_0918): Histidine triad protein
Operon lmb-phtD
  Site: AATTAACTGGTTAATA at -45 (score 5.9)
  lmb (SDEG_0935): Laminin-binding surface lipoprotein
  phtD (SDEG_0936): Histidine triad protein

Biological process: Zinc homeostasis
Effector: Zinc ion, (Zn2+)
Regulator family: MarR
Regulator locus tag: SDEG_0126
Regulog: AdcR - Streptococcaceae
